Caption: The effects and blockade of interleukin-1 (IL-1) signaling by anakinra. Severe acute respiratory syndrome coronavirus 2 (SARS-CoV-2) replication in the epithelial cells of the lungs and destruction of cells leads to IL-1α release, which in turn recruits neutrophils and monocytes and promotes IL-1β release from monocytes/macrophages. Furthermore, SARS-CoV-2 directly leads to IL-1β release from monocytes/macrophages and neutrophils. Both IL-1α and IL-1β bind to IL-1 receptors. Accordingly, MyD88, IL-1 receptor-associated kinase 4 (IRAK4), and nuclear factor kappa B (NFκB) are phosphorylated. NFκB stimulates the transcription of pro-inflammatory genes. Anakinra blocks IL-1 receptors and inhibits the binding of IL-1α and IL-1β, thus preventing the signaling pathway. DIC, disseminated intravascular coagulation; MOF, multiple organ failure.
Paper: Current evidence on the use of anakinra in COVID-19. Elnaz Khani, et al. Int Immunopharmacol. 2022 Oct;111:109075-109075. PMC9296834, F1
Pathway figure: Current evidence on the use of anakinra in COVID-19
